iND750: Sterol Biosynthesis
Organism: Saccharomyces cerevisiae S288C
29 reactions and 21 genes.

reaction | equation | compartment | EC | gene rule | PMID
Lanosterol synthase | S Squalene 2 3 epoxide => Lanosterol | cytosol | 5.4.99.7 | ERG7 [YHR072W] | -
Cytochrome P450 lanosterol 14 alpha demethylase  NADP | 2 H+ + Lanosterol + 3 NADPH + 3 O2 => 4 4 dimethylcholesta 8 14 24 trienol + Formate + 4 H2O + 3 NADP+ | cytosol | - | ERG11 [YHR007C] | -
C 14 sterol reductase | 4 4 dimethylcholesta 8 14 24 trienol + H+ + NADPH => 4 4 dimethylzymosterol + NADP+ | cytosol | - | ERG24 [YNL280C] | -
C 4 sterol methyl oxidase  4 4 dimethylzymosterol | 4 4 dimethylzymosterol + 3 H+ + 3 NADPH + 3 O2 => 4 Methylzymosterol intermediate 1 + 4 H2O + 3 NADP+ | cytosol | - | ERG25 [YGR060W] | -
C 3 sterol dehydrogenase  4 methylzymosterol | 4 Methylzymosterol intermediate 1 + NAD+ => 4 Methylzymosterol intermediate 2 + CO2 + H+ + NADH | cytosol | 5.3.3.1 | ERG26 [YGL001C] | -
C 3 sterol keto reductase  4 methylzymosterol | 4 Methylzymosterol intermediate 2 + H+ + NADPH => 4 methylzymosterol + NADP+ | cytosol | 1.1.1.270 | ERG27 [YLR100W] | -
C 4 sterol methyl oxidase  4 methylzymosterol | 4 methylzymosterol + 3 H+ + 3 NADPH + 3 O2 => 4 H2O + 3 NADP+ + Zymosterol intermediate 1 | cytosol | - | ERG25 [YGR060W] | -
C 3 sterol dehydrogenase  zymosterol | NAD+ + Zymosterol intermediate 1 => CO2 + H+ + NADH + Zymosterol intermediate 2 | cytosol | 5.3.3.1 | ERG26 [YGL001C] | -
C 3 sterol keto reductase  zymosterol | H+ + NADPH + Zymosterol intermediate 2 => NADP+ + Zymosterol | cytosol | - | ERG27 [YLR100W] | -
S adenosyl methionine delta 24 sterol c methyltransferase | S-Adenosyl-L-methionine + Zymosterol => S-Adenosyl-L-homocysteine + Fecosterol + H+ | cytosol | 2.1.1.41 | ERG6 [YML008C] | -
C 8 sterol isomerase | Fecosterol => Episterol | cytosol | - | ERG2 [YMR202W] | -
C 5 sterol desaturase | Episterol + H+ + NADPH + O2 => Ergosta 5 7 24 28 trienol + 2 H2O + NADP+ | cytosol | - | ERG3 [YLR056W] | -
C 22 sterol desaturase  NADP | Ergosta 5 7 24 28 trienol + H+ + NADPH + O2 => Ergosta 5 7 22 24 28 tetraen 3beta ol + 2 H2O + NADP+ | cytosol | - | ERG5 [YMR015C] | -
Cholestenol delta isomerase  lumped reaction | S-Adenosyl-L-methionine + O2 + Zymosterol => S-Adenosyl-L-homocysteine + Ergosta 5 7 22 24 28 tetraen 3beta ol + 2 H2O + H+ | cytosol | 5.3.3.5 | - | -
Squalene epoxidase  endoplasmic reticular  NADP | H+ + NADPH + O2 + Squalene => S Squalene 2 3 epoxide + H2O + NADP+ | endoplasmic reticulum | 1.14.13.132, 1.14.99.7, 1.14.14.17 | ERG1 [YGR175C] | -
C s24 sterol reductase  endoplamic reticular | Ergosta 5 7 22 24 28 tetraen 3beta ol + H+ + NADPH => Ergosterol + NADP+ | endoplasmic reticulum | 1.3.1.71 | ERG4 [YGL012W] | -
Hydroxymethylglutaryl CoA reductase | CoA + R Mevalonate + 2 NADP+ <=> 2 H+ + Hydroxymethylglutaryl CoA + 2 NADPH | cytosol | 1.1.1.34 | HMG2 [YLR450W] or HMG1 [YML075C] | -
Hydroxymethylglutaryl CoA synthase | CoA + H+ + Hydroxymethylglutaryl CoA <=> Acetoacetyl-CoA + Acetyl-CoA + H2O | cytosol | 2.3.3.10 | ERG13 [YML126C] | -
Hydroxymethylglutaryl CoA synthase  mitochondrial | CoA + H+ + Hydroxymethylglutaryl CoA <=> Acetoacetyl-CoA + Acetyl-CoA + H2O | mitochondria | 2.3.3.10 | ERG13 [YML126C] | -
Mevalonate kinase  atp | ATP + R Mevalonate => R 5 Phosphomevalonate + ADP + H+ | cytosol | 2.7.1.36 | ERG12 [YMR208W] | -
Phosphomevalonate kinase | R 5 Phosphomevalonate + ATP => R 5 Diphosphomevalonate + ADP | cytosol | 2.7.4.2 | ERG8 [YMR220W] | -
Diphosphomevalonate decarboxylase | R 5 Diphosphomevalonate + ATP => ADP + CO2 + Isopentenyl diphosphate + Phosphate | cytosol | 4.1.1.33 | MVD1 [YNR043W] | -
Isopentenyl-diphosphate D-isomerase | Isopentenyl diphosphate <=> Dimethylallyl diphosphate | cytosol | 5.3.3.2 | IDI1 [YPL117C] | -
Dimethylallyltranstransferase | Dimethylallyl diphosphate + Isopentenyl diphosphate => Geranyl diphosphate + Diphosphate | cytosol | 2.5.1.1 | ERG20 [YJL167W] | -
Geranyltranstransferase | Geranyl diphosphate + Isopentenyl diphosphate => Farnesyl diphosphate + Diphosphate | cytosol | 2.5.1.10 | ERG20 [YJL167W] | -
Squalene synthase | 2 Farnesyl diphosphate + H+ + NADPH => NADP+ + 2 Diphosphate + Squalene | cytosol | 2.5.1.21 | ERG9 [YHR190W] | -
Mevalonate kinase  ctp | CTP + R Mevalonate => R 5 Phosphomevalonate + CDP + H+ | cytosol | 2.7.1.36 | ERG12 [YMR208W] | -
Mevalonate kinase  gtp | GTP + R Mevalonate => R 5 Phosphomevalonate + GDP + H+ | cytosol | 2.7.1.36 | ERG12 [YMR208W] | -
Mevalonate kinase  utp | R Mevalonate + UTP => R 5 Phosphomevalonate + H+ + UDP | cytosol | 2.7.1.36 | ERG12 [YMR208W] | -

Genes: IDI1, ERG11, ERG7, ERG6, ERG1, ERG9, ERG24, ERG5, ERG4, ERG26, ERG27, ERG25, ERG3, ERG2, ERG20, MVD1, HMG2, HMG1, ERG13, ERG12, ERG8